OptFlux repository model AraGEM: Mehionine drain
Organism: Arabidopsis thaliana
1 reaction.

- L-Methionyl-tRNA(Met)_c [cytosol] → L-Methionine_biomass [biomass] + tRNA(Met)_c [cytosol]. Bc12, no gene assigned.